# 1,3-alpha-isomaltohydrolase (configuration-retaining)
KEGG reaction R11788

[Equation]
Cyclobis-1,6-alpha-nigerosyl + 2 H2O <=> 2 Isomaltose

[Compounds]
* H2O (C00001, H2O)
* Isomaltose (C00252, C12H22O11)
* Cyclobis-1,6-alpha-nigerosyl (C21655)

[Enzymes]
* 1,3-alpha-isomaltosidase (EC 3.2.1.204)

[Orthologs]
* 1,3-alpha-isomaltosidase (K22307)

[Comment]
* two-step reaction (see R11789+R11790)

[Cross-references]
* RHEA: 24847
